AQP4-AS1 (Homo sapiens): relations recorded in Comparative Toxicogenomics Database
Pathway Commons computed the links between genes from records about chemicals. Many just mean that two genes share a chemical or a treatment in the cited papers.

AQP4-AS1 has its expression controlled by NOG [PMID 27188386].
AQP4-AS1 is affected by O-methyleugenol [PMID 32234424]; benzo[a]pyrene [PMID 32234424]; dorsomorphin [PMID 27188386]; phenylmercury acetate [PMID 26272509, 27188386]; valproic acid [PMID 29154799].